Pathway figure: Model for regulation of PKG-IA expression by the NO/cGMP pathway
Paper: Cyclic GMP specifically suppresses Type-Iα cGMP-dependent protein kinase expression by ubiquitination. Nupur B. Dey, et al. Cell Signal. ;21(6):859-866. PMC2673574, Fig. 9

Caption: Model for regulation of PKG-Iα expression by the NO/cGMP pathway. Persistently high levels of NO and ANP activate soluble and particulate guanylyl cyclase (sGC and pGC), respectively, and cause prolonged elevation of intracellular cGMP levels. These high concentrations of cGMP induce autophosphorylation and ubiquitination of PKG-Iα. Inhibition of cGMP-specific phosphodiesterases (PDE) also maintain elevated intracellular cGMP levels particularly in the presence of a GC activator. This persistent high level of cGMP provides a mechanism by which PKG-Iα autophosphorylation and ubiquitination may be stimulated. Proteasome degradation of PKG-Iα reduces expression and blunts NO signaling in cells.
